Operon: cedA
Organism: Escherichia coli K-12 MG1655
Source: RegulonDB 14.5
Location: 1813421-1813663, reverse strand
Promoter sequences: the transcription start is the capital letter

Genes in order:
1. cedA (b1731): cell division modulator

Transcription units:
- cedA, from promoter cedAp (sigma70), start -79 from cedA, sequence tagaccaccagccagatcccgcttcggagactattctggaaacggtgttatgaaatacacGcaaagcgggacgtacagggg. Weak evidence, PMID 9427399.
